Regulon: FMN regulon
Species: Tolumonas auensis DSM 9187
Database: RegPrecise 3
Biological process: Riboflavin biosynthesis
Effector: Flavin mononucleotide
Regulator family: RF00050
Regulog: FMN - Psychromonadaceae/Aeromonadales
Regulator type: RNA regulatory element
Size: 1 genes in 1 operons
Method: comparative genomics reconstruction; positions are relative to the first gene's start codon

Regulated operons:
- ribB. Element: AGCATATTCTCAGGG... at -242 (score 119.5). Genes: ribB (Tola_1102): 3,4-dihydroxy-2-butanone 4-phosphate synthase.
